CEP83: pathway-derived functional interactions
Reactome functional interaction network. Organism: Homo sapiens.

CEP83 acts on [catalysis] RAB8A.
CEP83 is acted on by [activation] SEPTIN2.
CEP83 is functionally linked, without direction, to [same complex, shared input] ACTR1A, AHI1, AKAP9, ALMS1, B9D1, B9D2, C2CD3, CC2D2A, CCP110, CDK1, CDK5RAP2, CEP131, CEP135, CEP152, CEP162, CEP164, CEP192, CEP250, CEP290, CEP41, CEP43, CEP57, CEP63, CEP70, CEP72, CEP76, CEP78, CEP89, CEP97, CETN2, CKAP5, CLASP1, CNTRL, CPAP, CSNK1D, CSNK1E, DCTN1, DCTN2, DCTN3, DYNC1H1, DYNC1I2, DYNLL1, FBF1, HAUS1, HAUS2, HAUS3, HAUS4, HAUS5, HAUS6, HAUS7, HAUS8, HSP90AA1, IQCB1, KIF24, MAPRE1, MARK4, MKS1, NDE1, NEDD1, NEK2, NINL, NPHP1, NPHP4, ODF2, OFD1, PAFAH1B1, PCM1, PCNT, PLK1, PLK4, PPP2R1A, PRKACA, PRKAR2B, RAB11A, RAB3IP, RPGRIP1L, SCLT1, SDCCAG8, SFI1, SSNA1, TCTN1, TCTN2, TCTN3, TMEM216, TMEM67, TTBK2, TUBA1A, TUBA4A, TUBB, TUBB4A, TUBB4B, TUBG1, YWHAE, YWHAG.